(Glc)5
KEGG glycan G07933

Properties
  Mass: 828.7
  Composition: (Glc)5

Cross-references
  CCSD
  GlyTouCan: G60080EX
  JCGGDB: JCGG-STR013591
